A biochemical reaction

## Equation
Oxaloacetate + 2 Sodium cation <=> Pyruvate + CO2 + 2 Sodium cation

## Compounds
- CO2 (C00011, CO2)
- Pyruvate (C00022, C3H4O3)
- Oxaloacetate (C00036, C4H4O5)
- Sodium cation (C01330, Na)

## Substrate-product pairs
- Pyruvate / Oxaloacetate (RC00040)

## Pathways
- Pyruvate metabolism (map00620)
- Metabolic pathways (map01100)

Name of this reaction: oxaloacetate carboxy-lyase (pyruvate-forming; Na+-extruding)
KEGG reaction R12212

## Enzymes
- oxaloacetate decarboxylase (Na+ extruding) (EC 7.2.4.2)

## Orthologs
- oxaloacetate decarboxylase (Na+ extruding) subunit alpha (oadA, K01571)
- oxaloacetate decarboxylase (Na+ extruding) subunit gamma (oadG, K01573)
- carboxybiotin decarboxylase (madB, oadB, K20509)
